A biosynthetic gene cluster
Organism: Eleftheria terrae P9846 (NCBI taxon 1597781)
Biosynthetic class: NRPS, Type I (thioesterases N7L95_26270 (Type I); release by macrolactonization)
Locus: CP106952.1, positions 449079-514739. Evidence linking the locus to the compound: Homology-based prediction
Annotation: completeness complete, quality questionable.

Genes, in cluster order
- N7L95_26185 (WKB55565.1): hypothetical protein
- N7L95_26190 (WKB55566.1): hypothetical protein
- N7L95_26195 (WKB55567.1): PEP-CTERM sorting domain-containing protein
- N7L95_26200 (WKB55568.1): hypothetical protein
- N7L95_26205 (WKB55569.1): hypothetical protein
- N7L95_26210 (WKB55570.1): exonuclease domain-containing protein
- N7L95_26215 (WKB55571.1): sensor histidine kinase
- N7L95_26220 (WKB55572.1): VOC family protein
- N7L95_26225 (WKB55573.1): hypothetical protein
- N7L95_26230 (WKB55574.1): hypothetical protein
- N7L95_26235 (WKB55575.1): Kazal-type serine protease inhibitor family protein
- N7L95_26240 (WKB55576.1): hypothetical protein
- N7L95_26245 (WKB55577.1): hypothetical protein
- N7L95_26250 (WKB55578.1): methyl-accepting chemotaxis protein. predicted role: other
- N7L95_26255 (WKB55579.1): 2-oxoglutarate dehydrogenase E1 component. EC 1.2.4.2
- N7L95_26260 (WKB55580.1): hypothetical protein
- N7L95_26265 (WKB55581.1): non-ribosomal peptide synthase/polyketide synthase. predicted role: biosynthetic; domain order AMP-binding - PCP - Condensation_LCL - AMP-binding - PCP - Condensation_Dual - AMP-binding - PCP - Condensation_Dual - AMP-binding - PCP - Condensation_LCL - Condensation_LCL - AMP-binding - PCP - Condensation_Dual - AMP-binding - PCP
- N7L95_26270 (WKB55582.1): amino acid adenylation domain-containing protein. predicted role: biosynthetic; domain order Condensation_LCL - AMP-binding - PCP - Condensation_LCL - AMP-binding - PCP - Thioesterase
- N7L95_26275 (WKB55583.1): hypothetical protein
- N7L95_26280 (WKB55584.1): ABC transporter ATP-binding protein/permease. predicted role: transport
- N7L95_26285 (WKB55585.1): TauD/TfdA family dioxygenase. predicted role: biosynthetic, additional; domain order TauD
- N7L95_26290 (WKB55586.1): hypothetical protein
- N7L95_26295 (WKB55587.1): PEP-CTERM sorting domain-containing protein
- N7L95_26300 (WKB55588.1): phospholipase C, phosphocholine-specific
- N7L95_26305 (WKB55589.1): putative sulfate exporter family transporter
- N7L95_26310 (WKB55590.1): LysR substrate-binding domain-containing protein. predicted role: regulatory
- N7L95_26315 (WKB55591.1): polysaccharide lyase family 1 protein
- N7L95_26320 (WKB55592.1): hypothetical protein
- N7L95_26325 (WKB55593.1): HupE/UreJ family protein
- cobW (N7L95_26330, WKB55594.1): cobalamin biosynthesis protein CobW. predicted role: biosynthetic, additional
- cobN (N7L95_26335, WKB55595.1): cobaltochelatase subunit CobN. predicted role: biosynthetic, additional; EC 6.6.1.2

References: doi:10.1016/j.cell.2023.07.038

This cluster makes clovibactin (MIBiG BGC0002755).

Compounds
- clovibactin: SMILES CC(C)C[C@@H](NC(=O)[C@@H](N)Cc1ccccc1)C(=O)N[C@H](CCCCN)C(=O)N[C@@H](CO)C(=O)N[C@H]1C(=O)N[C@@H](C)C(=O)N[C@@H](CC(C)C)C(=O)N[C@@H](CC(C)C)C(=O)O[C@H]1C(N)=O; bioactivity: antibacterial; structure evidence: NMR